ATP1B1 (ATPase Na+/K+ transporting subunit beta 1)
Homo sapiens, CollecTRI2

Regulator class: other regulator or complex
Content: signed links from curated resources and from text mining of abstracts (ExTRI2); counts in brackets are statements of an increase or a decrease

Targets with no sign in the literature, given a positive sign by the database's default rules (1):
- SLC8A1 (solute carrier family 8 member A1): GOA
